Text mining of the figure suggests these Homo sapiens genes: TXNIP, TLR4, RIPK3, RIPK1, NLRP3, EGFR

Caption: The up/down arrows represent an increase/decrease in the expression of the gene during intestinal I/R injury. Arrows of the same color represent the same signaling pathway. I/R ischemia-reperfusion, TLR Toll-like receptor, TRIF Toll/IL-1 receptor (TIR) domain-containing adapter, RIPK receptor-interacting serine/threonine-protein kinase-1, ROS Reactive Oxygen Species, TXNIP Thioredoxin-interacting protein, miRNA microRNA, EGFR epidermal growth factor receptor, NLRP3 NOD-, LRR-, and pyrin domain-containing 3, ASC Apoptosis-associated speck-like protein containing a caspase recruitment domain, GSDM Gasdermin, IL-18 Interleukin-18, IL-1β Interleukin-1beta
Paper: Targeting cell death pathways in intestinal ischemia-reperfusion injury: a comprehensive review. Fei Wang, et al. Cell Death Discov. 2024;10(NA). PMC10912430, F4
Pathway figure: Signaling pathways that may be triggered by cellular pyroptosis during intestinal I/R
